Relations of Homo sapiens CYP24A1 in Comparative Toxicogenomics Database, through Pathway Commons
This database curates links between chemicals and genes. Its gene-to-gene pairs are inferred by rule, often only because both genes are linked to the same chemical, so the cited papers may not show a direct effect.

CYP24A1 controls consumption of 1alpha,25-dihydroxy-2beta-(3-hydroxypropoxy)vitamin D3 [PMID 26038696]; calcitriol [PMID 8506296, 8679605, 11012668, 15867263, 15955619, 17646648 and 3 more].
CYP24A1 controls production of 24,25-Dihydroxyvitamin D [PMID 22337913].
CYP24A1 has its expression controlled by BMP4 [PMID 34480604]; CSK [PMID 20371703]; EGF [PMID 34480604]; ESR2 [PMID 19059307]; FGF1 [PMID 34480604]; FGF2 [PMID 34480604]; FGF9 [PMID 34480604]; HGF [PMID 34480604]; HR [PMID 22466564]; INHBA [PMID 34480604]; NAT10 [PMID 35877022]; NCOR1 [PMID 20371703]; NCOR2 [PMID 20371703]; NR1I2 [PMID 21115105, 21127053]; PPARGC1A [PMID 20371703]; RELA [PMID 20206692]; RXRA; TGFB1 [PMID 30165855]; TNF [PMID 30547786]; VDR [PMID 15489543, 18180267, 19106115, 20153625, 21115105, 21311750 and 1 more]; WNT3A [PMID 34480604].
CYP24A1 has its state changed by CD247 [PMID 15647825, 15919092, 15992766, 19244278, 20206692, 20371703 and 2 more]; CD28 [PMID 15647825, 15919092, 15992766, 19244278, 20206692, 20371703 and 2 more]; CD3D [PMID 15647825, 15919092, 15992766, 19244278, 20206692, 20371703 and 2 more]; CD3E [PMID 15647825, 15919092, 15992766, 19244278, 20206692, 20371703 and 2 more]; CD3G [PMID 15647825, 15919092, 15992766, 19244278, 20206692, 20371703 and 2 more]; CXCL8 [PMID 19244278, 28238931]; CYP27B1 [PMID 15647825, 15919092, 15992766, 16494812, 19244278, 20206692 and 4 more]; FGF23 [PMID 15264182, 15647825, 15917335, 15919092, 15992766, 16020653 and 4 more]; GC [PMID 6894152, 15647825, 15919092, 15992766, 19244278, 20206692 and 2 more]; HSPA1A [PMID 19244278, 31730894]; KL [PMID 17710231, 21917910]; PTH [PMID 15647825, 15891005, 15919092, 15992766, 19244278, 20206692 and 2 more]; SLCO1B1 [PMID 16534140, 21917910, 22022402]; SLCO1B3 [PMID 16534140, 21917910]; SULT2A1 [PMID 21917910].
CYP24A1 is affected by 1,25-Dihydroxy-16-ene-vitamin D3 [PMID 7530193]; 17beta-estradiol [PMID 20106945, 20660070, 21632981, 30165855, 31614463]; 17beta-hydroxy-5alpha-androstan-3-one [PMID 15538745, 16524720]; 1alpha,25-dihydroxyvitamin D2 [PMID 22751936]; 2,3,7,8-tetrachlorodibenzodioxine [PMID 16267337, 19244278, 20106945, 21632981, 26238291, 30398377 and 1 more]; 2-palmitoylglycerol [PMID 37199045]; 3,3',5-triiodo-L-thyronine [PMID 21815645]; 3-methylcholanthrene [PMID 19244278]; Arsenic Trioxide [PMID 15781666, 16184197]; BMS-453 [PMID 16289102]; CGP 52608 [PMID 28238834]; CHIR 99021 [PMID 34480604]; GW 501516 [PMID 19667161]; Gold [PMID 29705079]; Itraconazole [PMID 15328084]; L-ascorbic acid [PMID 34480604]; L-ascorbic acid 2-phosphate [PMID 34480604]; Maxacalcitol [PMID 7530193]; N(alpha)-methyl-L-tryptophan [PMID 31054353]; Phosphorus [PMID 17715259]; Pramiconazole [PMID 15328084]; Silver [PMID 26014281]; U0126 [PMID 15331595, 20371703]; Vitamin D metabolite [PMID 17302875, 20055894, 21917910, 22892342]; XAV939 [PMID 34480604].
CYP24A1 is affected by Zinc deficiency [PMID 18356318]; aflatoxin B1 [PMID 20106945]; alfacalcidol [PMID 8410379, 16824767, 18180267, 19581390]; all-trans-retinoic acid [PMID 16249480, 16289102]; alpha-linolenic acid [PMID 19667161]; alpha-naphthoflavone [PMID 19244278]; ampicillin [PMID 21632981]; aristolochic acid A [PMID 33212167]; arotinoid acid [PMID 34480604]; arsenite(3-) [PMID 19716837, 23974009]; benzo[a]pyrene [PMID 19244278, 20106945, 21632981, 21871943, 22316170, 26238291 and 2 more]; benzo[a]pyrene diol epoxide I [PMID 26238291]; bezafibrate [PMID 19667161]; bisphenol A [PMID 21786754, 30903817]; cadmium atom [PMID 24376830]; calcidiol [PMID 16289102, 16524720, 18840526, 21542014, 24792400]; calciol [PMID 16184197, 16207822]; calcipotriol [PMID 7530193]; calcitriol [PMID 7530193, 8164439, 10694374, 10927029, 14996990, 15489543 and 37 more]; cisplatin [PMID 27392435]; cobalt dichloride [PMID 19376846]; copper(II) sulfate [PMID 19549813]; cortisol [PMID 34480604]; crocidolite asbestos [PMID 20831825]; curcumin [PMID 20153625].
CYP24A1 is affected by cycloheximide [PMID 19244278]; cyclosporin A [PMID 20106945, 21632981, 25562108, 33631201]; dicrotophos [PMID 28302478]; docosahexaenoic acid [PMID 19667161]; entinostat [PMID 27188386]; gemcitabine [PMID 17039268]; genistein [PMID 15955619]; hexadecanoic acid [PMID 30547786]; hydrogen peroxide [PMID 23410634]; hyperforin [PMID 15630458]; iron molecular entity [PMID 28483490]; ketoconazole [PMID 16483768, 16824767, 17302875, 18840526, 20206692, 26485663]; lactacystin [PMID 24792400]; leflunomide [PMID 28988120, 29427785]; lithocholic acid [PMID 15489543, 17535892, 18180267, 19244278, 20055894, 21311750 and 2 more]; menadione [PMID 23410634]; methylarsonous acid [PMID 19716837, 22108045]; nickel atom [PMID 14575637]; oleic acid [PMID 30547786]; paracetamol [PMID 25064622, 25704631]; paricalcitol [PMID 17715259]; perfluorooctanoic acid [PMID 26879310, 33033332]; phenobarbital [PMID 19084549]; phorbol 13-acetate 12-myristate [PMID 20206692]; progesterone [PMID 20660070].
CYP24A1 is affected by quercetin [PMID 21632981, 26366751]; quinolin-8-ol [PMID 21632981]; raloxifene hydrochloride [PMID 19059307]; rifampicin [PMID 15630458, 21127053]; saracatinib [PMID 20371703]; silicon dioxide [PMID 25351596]; sodium arsenite [PMID 28589171, 29361514, 34032870, 37682722]; tamibarotene [PMID 16289102]; tamoxifen [PMID 19059307]; teriflunomide [PMID 29427785]; tert-butyl hydroperoxide [PMID 23410634]; testosterone [PMID 21592394]; trichostatin A [PMID 14575637, 20206692, 21115105]; tris(2-butoxyethyl) phosphate [PMID 29024780]; urethane [PMID 28818685]; valproic acid [PMID 21115105, 23179753, 27188386, 29154799, 29501571].
CYP24A1 is in a complex with HNF4A; MED1; NCOA1; NCOA3; NCOR1; NCOR2; NR1I2; RORA; RXRA; VDR.